SynGO synapse annotation of Rps27a
Organism: Mus musculus
Type: Gene Ontology causal activity model
Rationale: 14/5/2018 Pim rule: NAS_CPLX_2 rationale: Polyribosomes are present in dendritic spines (PMID:12165474, electron microscopy). The ribosome is the central holoenzyme in the process of "translation (GO:0006412)". RS27A is a generally accepted constituent of the ribosome that together with other ribosomal subunits contributes to the intrinsic activity of the ribosomal complex.. No functions of RS27A are known independent from the ribosomal complex. Inference to term "translation (GO:0006412)" occurs_in "postsynapse (GO:0098794:)" is trivial. C_ref CC: PMID:12165474 (dendritic spine head) P_inf CC: SynGO ID #3212 P_inf CC additional: - Biesemann et al.(2014), PMID:24413018, TableS1, prep:synapse - Boyken et al.(2013), PMID:23622064, TableS1, prep:sv - Takamori et al.(2006), PMID:17110340, TableS1, prep:sv - Distler et al.(2014), PMID:25211037, Table S1, prep:synapse Complex membership: RS27A protein is a fixed member of the 40S ribosomal subunit complex. - Shown in crystal structure (PMID:28138070, see Fig.1, name: es31) - GO annotations to "structural constituent of ribosome (GO:0003735)" (ISO and IEA). Experimental description: "In-depth protein profiling of the postsynaptic density from mouse hippocampus using data-independent acquisition proteomics."
Gene products: Rps27a

Annotated activities:
1. activity of Rps27a [author statement without traceable support: PMID 25211037]
   part of: translation at postsynapse [PMID 25211037]